EC 2.4.1.384: NDP-glycosyltransferase

Class: Transferases (EC 2.-.-.-) > Glycosyltransferases (EC 2.4.-.-) > Hexosyltransferases (EC 2.4.1.-)
Reaction catalysed:
- an NDP-glycose + an acceptor = a glycosylated acceptor + NDP
Comments:
- The enzyme, characterized from the bacterium Bacillus licheniformis DSM-13, is an extremely promiscuous glycosyltransferase.
- It can accept ADP-, GDP-, CDP-, TDP-, or UDP-activated glycose molecules as donors, and can glycosylate a large number of substrates, catalyzing O-, N-, or S-glycosylation.
- While D-glucose is the primarily reported sugar being transferred, the enzyme has been shown to transfer D-galactose, 2-deoxy-D-glucose, N-acetyl-D-glucosamine, N-acetyl-D-galactosamine, L-fucose, L-rhamnose, D-glucuronate, and D-viosamine.

Swiss-Prot proteins (2 in 2 organisms):
- Bacillus licheniformis (strain ATCC 14580 / DSM 13 / JCM 2505 / CCUG 7422 / NBRC 12200 / NCIMB 9375 / NCTC 10341 / NRRL NRS-1264 / Gibson 46): yjiC (Q65JC2)
- Bacillus subtilis (strain 168): yjiC (O34539)
